Relations of Homo sapiens CR1L in Comparative Toxicogenomics Database, through Pathway Commons
Pathway Commons computed the links between genes from records about chemicals. Many just mean that two genes share a chemical or a treatment in the cited papers.

CR1L has its expression controlled by NOG [PMID 27188386].
CR1L is affected by N(alpha)-methyl-L-tryptophan [PMID 31054353]; S-(1,2-dichlorovinyl)-L-cysteine [PMID 35811015]; aflatoxin B1 [PMID 30157460]; all-trans-retinoic acid [PMID 33167477]; alpha phellandrene [PMID 25075043]; belinostat [PMID 26272509, 27188386]; benzo[a]pyrene [PMID 27901495]; bisphenol A [PMID 31601247]; dorsomorphin [PMID 27188386]; entinostat [PMID 26272509, 27188386]; lipopolysaccharide [PMID 35811015]; panobinostat [PMID 26272509, 27188386]; perfluorooctane-1-sulfonic acid [PMID 25812627]; perfluorooctanoic acid [PMID 25812627]; rotenone [PMID 29955902]; sulforaphane [PMID 26833863]; trichostatin A [PMID 24935251, 26272509, 27188386]; valproic acid [PMID 23179753, 24383497, 24935251, 25979313, 26272509, 27188386 and 2 more].